SK&F 82958
organism not stated, Comparative Toxicogenomics Database, MeSH C071262

Interactions in context:
- Carbamazepine inhibits the reaction [[SK&F 82958 binds to and results in increased activity of DRD1 protein] which results in increased activity of ADCY1 protein] (PMID 19922557)
- [SK&F 82958 binds to and results in increased activity of DRD1 protein] which results in increased activity of ADCY1 protein (PMID 19922557)
- Carbamazepine inhibits the reaction [[SK&F 82958 binds to and results in increased activity of DRD1 protein] which results in increased activity of ADCY2 protein] (PMID 19922557)
- [SK&F 82958 binds to and results in increased activity of DRD1 protein] which results in increased activity of ADCY2 protein (PMID 19922557)
- Carbamazepine inhibits the reaction [[SK&F 82958 binds to and results in increased activity of DRD1 protein] which results in increased activity of ADCY3 protein] (PMID 19922557)
- [SK&F 82958 binds to and results in increased activity of DRD1 protein] which results in increased activity of ADCY3 protein (PMID 19922557)
- Carbamazepine inhibits the reaction [[SK&F 82958 binds to and results in increased activity of DRD1 protein] which results in increased activity of ADCY4 protein] (PMID 19922557)
- [SK&F 82958 binds to and results in increased activity of DRD1 protein] which results in increased activity of ADCY4 protein (PMID 19922557)
- Carbamazepine inhibits the reaction [[SK&F 82958 binds to and results in increased activity of DRD1 protein] which results in increased activity of ADCY5 protein] (PMID 19922557)
- [SK&F 82958 binds to and results in increased activity of DRD1 protein] which results in increased activity of ADCY5 protein (PMID 19922557)
- Carbamazepine inhibits the reaction [[SK&F 82958 binds to and results in increased activity of DRD1 protein] which results in increased activity of ADCY6 protein] (PMID 19922557)
- [SK&F 82958 binds to and results in increased activity of DRD1 protein] which results in increased activity of ADCY6 protein (PMID 19922557)
- Carbamazepine inhibits the reaction [[SK&F 82958 binds to and results in increased activity of DRD1 protein] which results in increased activity of ADCY7 protein] (PMID 19922557)
- [SK&F 82958 binds to and results in increased activity of DRD1 protein] which results in increased activity of ADCY7 protein (PMID 19922557)
- Carbamazepine inhibits the reaction [[SK&F 82958 binds to and results in increased activity of DRD1 protein] which results in increased activity of ADCY8 protein] (PMID 19922557)
- [SK&F 82958 binds to and results in increased activity of DRD1 protein] which results in increased activity of ADCY8 protein (PMID 19922557)
- Carbamazepine inhibits the reaction [[SK&F 82958 binds to and results in increased activity of DRD1 protein] which results in increased activity of ADCY9 protein] (PMID 19922557)
- [SK&F 82958 binds to and results in increased activity of DRD1 protein] which results in increased activity of ADCY9 protein (PMID 19922557)
- SK&F 82958 binds to and results in increased activity of DRD1 protein (PMID 10900248, 14573388, 15306204)
